Regulator: CLOCK
Type: protein
Organism: Homo sapiens
Identifier: O15516
Protein name: Circadian locomoter output cycles protein kaput

Targets:
1. CLOCK down-regulates the activity of MAGEL2 by binding. PMID 22208286
2. CLOCK is a component of BMAL1/NPAS2 (complex). PMID 20817722
3. CLOCK is a component of CLOCK/BMAL1 (complex). PMID 22653727
4. CLOCK is a component of CLOCK/BMAL2 (complex). PMID 19605937
5. CLOCK increases the expression of CRY1 by transcriptional regulation (indirect). PMID 22750052
6. CLOCK increases the expression of CRY2 by transcriptional regulation (indirect). PMID 22750052
7. CLOCK increases the expression of DPYD by transcriptional regulation (indirect). PMID 17699798
8. CLOCK increases the expression of NR0B2 by transcriptional regulation. PMID 20674862
9. CLOCK increases the expression of PER1 by transcriptional regulation (indirect). PMID 22750052
10. CLOCK increases the expression of PER2 by transcriptional regulation (indirect). PMID 22750052
11. CLOCK increases the expression of PER3 by transcriptional regulation (indirect). PMID 22750052
12. CLOCK represses the expression of NR3C1 by transcriptional regulation. PMID 21164265